preDMB A (cpd34607) in ModelSEED biochemistry

formula C22H25NO4, charge 0, mass 366.436; SMILES CCC(C)/C=C/C=C/C=C/C(=O)c1c(O)[nH]c(Cc2ccc(O)cc2)c1O; InChIKey VBWPPOTTWZZZFT-WUJFNTSISA-N

Synonyms: predesmethylbassianin A

MetaCyc CPD-17131

Formed in:
- ATP + L-Tyrosine + CPD-17135 <=> PPi + AMP + ACP + preDMB A (rxn43660)
Consumed in:
- preDMB A => desmethylbassianin (rxn47808)